# C1y-C1y:*-*:C5x+N1x+R-C5x+N1x+R
KEGG reaction class RC02614 (atom-type changes at the reaction centre, the different atoms and the matched atoms)

Substrate-product pairs
- D-5-Monosubstituted hydantoin / L-5-Monosubstituted hydantoin

Reactions
- D-5-Monosubstituted hydantoin <=> L-5-Monosubstituted hydantoin (R09704)
